Relations of Homo sapiens RIPK3 in HumanCyc, through Pathway Commons
These relations were computed from reaction records, so a cited paper may support only one of the underlying steps.

RIPK3 catalyses a step that follows the step catalysed by OGA [PMID 11788610].